A lipid-related gene of Macaca mulatta (LIPID MAPS Proteome Database).

Name of this entry: HNF4A, hepatocyte nuclear factor 4, alpha (Macaca mulatta).